Organism: Arabidopsis thaliana

Receptors in cell-cell communication lists:
1. AT4G36750: listed by PlantPhoneDB; from interactome2.0
2. AtCaN2: listed by PlantPhoneDB; from STRING; from BIOGRID
3. CAN: listed by PlantPhoneDB; from STRING; from IntAct
4. MSS1: listed by PlantPhoneDB; from interactome2.0
5. TAF13 (Transcription initiation factor TFIID subunit 13): listed by PlantPhoneDB; from interactome2.0

Ligand: CYSB